Receptor: Bmpr1b+Acvr2b
Organism: Mus musculus

Ligands in cell-cell communication lists:
Bmp2 (Bone morphogenetic protein 2): listed by CellChatDB v2; BMP signalling; secreted signaling; KEGG: mmu04350; PMID 26893264
Bmp4 (Bone morphogenetic protein 4): listed by CellChatDB v2; BMP signalling; secreted signaling; KEGG: mmu04350; PMID 26893264
Bmp5 (Bone morphogenetic protein 5): listed by CellChatDB v2; BMP signalling; secreted signaling; KEGG: mmu04350; PMID 26893264
Bmp6 (Bone morphogenetic protein 6): listed by CellChatDB v2; BMP signalling; secreted signaling; KEGG: mmu04350; PMID 26893264
Bmp7 (Bone morphogenetic protein 7): listed by CellChatDB v2; BMP signalling; secreted signaling; KEGG: mmu04350; PMID 26893264
Bmp8a (Bone morphogenetic protein 8A): listed by CellChatDB v2; BMP signalling; secreted signaling; KEGG: mmu04350; PMID 26893264
Bmp8b (Bone morphogenetic protein 8B): listed by CellChatDB v2; BMP signalling; secreted signaling; KEGG: mmu04350; PMID 26893264
Gdf5 (Growth/differentiation factor 5): listed by CellChatDB v2; BMP signalling; secreted signaling; KEGG: mmu04350; PMID 26893264
Gdf6 (Growth/differentiation factor 6): listed by CellChatDB v2; BMP signalling; secreted signaling; KEGG: mmu04350; PMID 26893264
Gdf7 (Growth/differentiation factor 7): listed by CellChatDB v2; BMP signalling; secreted signaling; KEGG: mmu04350; PMID 26893264